Relations of Homo sapiens COL15A1 in Comparative Toxicogenomics Database, through Pathway Commons
Pathway Commons computed the links between genes from records about chemicals. Many just mean that two genes share a chemical or a treatment in the cited papers.

COL15A1 has its expression controlled by ESR2.
COL15A1 is affected by 17alpha-ethynylestradiol [PMID 17942748, 18936297]; 17beta-estradiol [PMID 14699072, 20226447, 20404318]; 2,2',4,4'-Tetrabromodiphenyl ether [PMID 31675489]; 2,3,7,8-tetrachlorodibenzodioxine [PMID 16962184, 21570461, 22298810, 27913140, 34747641]; 2,4,6-tribromophenol [PMID 31675489]; 2,4-dibromophenyl 2,4,6-tribromophenyl ether [PMID 31675489]; 3,3',5,5'-tetrabromobisphenol A [PMID 31675489]; 3-isobutyl-1-methyl-7H-xanthine [PMID 16997883]; 4,4'-sulfonyldiphenol [PMID 31601247, 34186270]; 8-Br-cAMP [PMID 16997883]; CGP 52608 [PMID 28238834]; Delta(9)-tetrahydrocannabinol [PMID 29691375]; N(alpha)-methyl-L-tryptophan [PMID 31054353]; Phosphorus [PMID 17715259]; Resveratrol [PMID 23557933]; S-(1,2-dichlorovinyl)-L-cysteine [PMID 35811015]; T-2 toxin [PMID 31299295, 31863870]; aluminium oxide [PMID 19464052]; aristolochic acid A [PMID 33212167]; benzo[a]pyrene [PMID 27901495]; bisphenol A [PMID 31601247, 34186270]; bisphenol F [PMID 34186270]; butanal [PMID 26079696]; chitosan [PMID 36706893]; cisplatin [PMID 27392435].
COL15A1 is affected by cyclosporin A [PMID 33631201, 34681664]; decabromodiphenyl ether [PMID 31675489]; deoxynivalenol [PMID 31863870]; dexamethasone [PMID 16997883, 20032058, 25047013]; doxorubicin [PMID 16243910, 29803840]; fulvestrant [PMID 31601247]; paraquat [PMID 34681664]; paricalcitol [PMID 17715259]; progesterone [PMID 20226447]; sodium arsenite [PMID 25879800]; triclosan [PMID 34681664]; valproic acid [PMID 25979313].
COL15A1 is in a complex with RORA.